Compound: 13-Hydroxygermacrone
KEGG compound C17491

## Properties
  Formula: C15H22O2
  Exact mass: 234.1620
  Mol weight: 234.33

## Cross-references
  PubChem: 96023837
  KNApSAcK: C00011729
  NIKKAJI: J1.008.218H
